Organism: Bacillus cereus (strain G9842)

Sub-pathway: 5-aminolevulinate from L-glutamyl-tRNA(Glu)
Step 1 of 2: Glutamyl-tRNA reductase, gene hemA (BCG9842_B0650), UniProt B7IIX7, EC 1.2.1.70
  (S)-4-amino-5-oxopentanoate + tRNA(Glu) + NADP(+) = L-glutamyl-tRNA(Glu) + NADPH + H(+) [RHEA:12344]
  Function: Catalyzes the NADPH-dependent reduction of glutamyl-tRNA(Glu) to glutamate 1-semialdehyde (GSA).
  Evidence for the pathway: by sequence model
Step 2 of 2: Glutamate-1-semialdehyde 2,1-aminomutase 1, gene hemL1 (BCG9842_B0655), UniProt B7IIX2, EC 5.4.3.8
  (S)-4-amino-5-oxopentanoate = 5-aminolevulinate [RHEA:14265]
  Cofactors: pyridoxal 5'-phosphate
  Location: Cytoplasm
  Evidence for the pathway: by sequence model
Step 2 of 2: Glutamate-1-semialdehyde 2,1-aminomutase 2, gene hemL2 (BCG9842_B4790), UniProt B7IW22, EC 5.4.3.8
  (S)-4-amino-5-oxopentanoate = 5-aminolevulinate [RHEA:14265]
  Cofactors: pyridoxal 5'-phosphate
  Location: Cytoplasm
  Evidence for the pathway: by sequence model

Sub-pathway: coproporphyrinogen-III from 5-aminolevulinate
Step 2 of 4: Porphobilinogen deaminase, gene hemC (BCG9842_B0652), UniProt B7IIX5, EC 2.5.1.61
  4 porphobilinogen + H2O = hydroxymethylbilane + 4 NH4(+) [RHEA:13185]
  Cofactors: dipyrromethane
  Evidence for the pathway: by sequence model
Step 4 of 4: Uroporphyrinogen decarboxylase, gene hemE (BCG9842_B4202), UniProt B7IKE2, EC 4.1.1.37
  uroporphyrinogen III + 4 H(+) = coproporphyrinogen III + 4 CO2 [RHEA:19865]
  Location: Cytoplasm
  Function: Catalyzes the decarboxylation of four acetate groups of uroporphyrinogen-III to yield coproporphyrinogen-III.
  Evidence for the pathway: by sequence model

Pathway: protoporphyrin-IX biosynthesis (porphyrin-containing compound metabolism) in Bacillus cereus (strain G9842).
